Enzyme: ribulose-phosphate 3-epimerase
EC 5.1.3.1
Class: Isomerases > Racemases and epimerases > Acting on carbohydrates and derivatives
Systematic name: D-ribulose-5-phosphate 3-epimerase
Also called: phosphoribulose epimerase; erythrose-4-phosphate isomerase; phosphoketopentose 3-epimerase; xylulose phosphate 3-epimerase; phosphoketopentose epimerase; ribulose 5-phosphate 3-epimerase; D-ribulose phosphate-3-epimerase; D-ribulose 5-phosphate epimerase; D-ribulose-5-P 3-epimerase; D-xylulose-5-phosphate 3-epimerase; pentose-5-phosphate 3-epimerase

[Reaction]
  D-ribulose 5-phosphate = D-xylulose 5-phosphate

[Reactions in KEGG]
  D-Ribulose 5-phosphate <=> D-Xylulose 5-phosphate (R01529)

[Substrates]
  D-ribulose 5-phosphate

[Products]
  D-xylulose 5-phosphate

[Pathways]
  Pentose phosphate pathway (map00030)
  Pentose and glucuronate interconversions (map00040)
  Carbon fixation in photosynthetic organisms (map00710)
  Metabolic pathways (map01100)
  Biosynthesis of secondary metabolites (map01110)
  Microbial metabolism in diverse environments (map01120)

[Comment]
  The enzyme also converts D-erythrose 4-phosphate into D-erythrulose 4-phosphate and D-threose 4-phosphate.

[Orthologs]
  ribulose-phosphate 3-epimerase (rpe, RPE, K01783): human RPE, RPEL1; budding yeast RPE1; Arabidopsis AT1G63290, AT3G01850, RPE; E. coli rpe

[History]
  EC 5.1.3.1 created 1961, modified 1989

[References]
  ASHWELL G and HICKMAN J. Enzymatic formation of xylulose 5-phosphate from ribose 5-phosphate in spleen. J Biol Chem 226:65-76 (1957) PMID:13428737
  DICKENS F and WILLIAMSON DH. Pentose phosphate isomerase and epimerase from animal tissues. Biochem J 64:567-78 (1956) PMID:13373810
  HORECKER BL and HURWITZ J. The purification of phosphoketopentoepimerase from Lactobacillus pentosus and the preparation of xylulose 5-phosphate. J Biol Chem 223:993-1008 (1956) PMID:13385247
  STUMPF PK and HORECKER BL. The role of xylulose 5-phosphate in xylose metabolism of Lactobacillus pentosus. J Biol Chem 218:753-68 (1956) PMID:13295228
  Terada T et al. Characterization of an enzyme which catalyzes isomerization and epimerization of D-erythrose 4-phosphate. Eur J Biochem 148:345-51 (1985) PMID:3987693
